MNXR166871: reaction in the MetaNetX namespace

Reaction: N(6)-methyl-L-lysyl-[protein] (MNXM1090611) + AH2 (MNXM1105763) + formaldehyde (MNXM1364673) = N(6),N(6)-dimethyl-L-lysyl-[protein] (MNXM1090752) + A (MNXM35) + H2O (WATER)
Not balanced or not checked.

The same reaction in each source database:
- Rhea 33451: N(6),N(6)-dimethyl-L-lysyl-[protein] + A + H2O = N(6)-methyl-L-lysyl-[protein] + formaldehyde + AH2
